# Tyrosinemia Type I (SMP0000218, PW000182)

Organism: Homo sapiens
Category: Metabolite Pathway / Disease

## Description
Tyrosinemia type I, also known as fumarylacetoacetase or FAH deficiency, is the most severe type of tyrosinemia, a buildup of tyrosine in the body. It is caused by an autosomal recessive mutation in the the FAH gene that encodes for fumarylacetoacetase, an enzyme that is responsible for the last of five steps that are involved in the metabolic breakdown of tyrosine in the liver and kidneys. The lack of this enzyme's function leads to a buildup of 4-fumarylacetoacetic acid as it couldn't be broken down to fumaric acid and acetoacetic acid. This also leads to an increased concentration of maleylacetoacetic acid. This eventually leads to the increased concentration of L-tyrosine in the body. Symptoms of tyrosinemia type I include jaundice and an enlarged liver, kidney dysfunction, as well as a failure to grow, as foods with high protein and amino acids lead to increased symptoms. Additionally, individuals are more at risk for future liver cancer.

## Reactions and transport
1. L-Tyrosine => Tyramine + Carbon dioxide; catalysed by Aromatic-L-amino-acid decarboxylase (DDC); EC 4.1.1.28; in Cytosol
2. Oxygen + Tyramine + Water => Homovanillin + Ammonia + Hydrogen peroxide; catalysed by Amiloride-sensitive amine oxidase [copper-containing] (AOC1); EC 1.4.3.22; in Cytosol
3. Homovanillin + NADP + Water => NADPH + p-Hydroxyphenylacetic acid; catalysed by Aldehyde dehydrogenase, dimeric NADP-preferring (ALDH3A1); EC 1.2.1.5; in Cytosol
4. Water + Homovanillin + NAD => Homovanillic acid + Hydrogen Ion + NADH; catalysed by Aldehyde dehydrogenase, dimeric NADP-preferring (ALDH3A1); EC 1.2.1.5; in Cytoplasm
5. Oxygen + Tyramine + Water => Homovanillin + Ammonia + Hydrogen peroxide; catalysed by Amine oxidase [flavin-containing] A (MAOA); EC 1.4.3.4; in Cytosol
6. Oxygen + Tyramine => Water + Dopamine; catalysed by Tyrosinase (TYR); EC 1.14.18.1; in Cell Membrane
7. Oxygen + Dopamine + Water => 3,4-Dihydroxyphenylacetaldehyde + Ammonia + Hydrogen peroxide; catalysed by Amine oxidase [flavin-containing] A (MAOA); EC 1.4.3.4; in Mitochondrial Outer Membrane
8. Water + NAD + 3,4-Dihydroxyphenylacetaldehyde => Hydrogen Ion + 3,4-Dihydroxybenzeneacetic acid + NADH; catalysed by 3,4-Dihydroxyphenylacetaldehyde (HAAO); EC 1.13.11.6; in Cytoplasm
9. 3,4-Dihydroxybenzeneacetic acid + Guaiacol => Homovanillic acid + Pyrocatechol; catalysed by Catechol O-methyltransferase (COMT); EC 2.1.1.6; in Cytoplasm
10. Dopamine + Guaiacol => 3-Methoxytyramine + Pyrocatechol; catalysed by Catechol O-methyltransferase (COMT); EC 2.1.1.6; in Cytoplasm
11. 3-Methoxytyramine + Oxygen + Water => Ammonia + Hydrogen peroxide + Homovanillin; catalysed by Amine oxidase [flavin-containing] A (MAOA); EC 1.4.3.4; in Mitochondrial Outer Membrane
12. Oxygen + Ascorbic acid + Dopamine => Norepinephrine + Dehydroascorbic acid + Water; catalysed by Dopamine beta-hydroxylase (DBH); EC 1.14.17.1; in Cell Membrane
13. Norepinephrine + Oxygen + Water => Ammonia + Hydrogen peroxide + 3,4-Dihydroxymandelaldehyde; catalysed by Amine oxidase [flavin-containing] A (MAOA); EC 1.4.3.4; in Cytosol
14. NAD + 3,4-Dihydroxymandelaldehyde => 3,4-Dihydroxyphenylglycol + NADH; catalysed by Alcohol dehydrogenase 1A (ADH1A); EC 1.1.1.1; in Cytosol
15. 3,4-Dihydroxyphenylglycol + Guaiacol => Vanylglycol + Pyrocatechol; catalysed by Catechol O-methyltransferase (COMT); EC 2.1.1.6; in Cytosol
16. NAD + 3,4-Dihydroxymandelaldehyde + Water => 3,4-Dihydroxymandelic acid + Hydrogen Ion + NADH; catalysed by Aldehyde dehydrogenase, dimeric NADP-preferring (ALDH3A1); EC 1.2.1.5; in Cytosol
17. 3,4-Dihydroxymandelic acid + Guaiacol => Pyrocatechol + Vanillylmandelic acid; catalysed by Catechol O-methyltransferase (COMT); EC 2.1.1.6; in Cytosol
18. Norepinephrine + Guaiacol => Normetanephrine + Pyrocatechol; catalysed by Catechol O-methyltransferase (COMT); EC 2.1.1.6; in Cytosol
19. Oxygen + Normetanephrine + Water => Ammonia + Hydrogen peroxide + 3-Methoxy-4-hydroxyphenylglycolaldehyde; catalysed by Amine oxidase [flavin-containing] A (MAOA); EC 1.4.3.4; in Cytosol
20. NADP + 3-Methoxy-4-hydroxyphenylglycolaldehyde + Water => Vanillylmandelic acid + NADPH; catalysed by Aldehyde dehydrogenase, dimeric NADP-preferring (ALDH3A1); EC 1.2.1.5; in Cytosol
21. Norepinephrine + S-Adenosylmethionine => S-Adenosylhomocysteine + Epinephrine; catalysed by Phenylethanolamine N-methyltransferase (PNMT); EC 2.1.1.28; in Cytosol
22. Oxygen + Epinephrine + Water => Methylamine + Hydrogen peroxide + 3,4-Dihydroxymandelaldehyde; catalysed by Amine oxidase [flavin-containing] A (MAOA); EC 1.4.3.4; in Cytosol
23. Epinephrine + Guaiacol => Pyrocatechol + Metanephrine; catalysed by Catechol O-methyltransferase (COMT); EC 2.1.1.6; in Cytosol
24. Oxygen + Metanephrine + Water => Ammonia + Hydrogen peroxide + 3-Methoxy-4-hydroxyphenylglycolaldehyde; catalysed by Amine oxidase [flavin-containing] A (MAOA); EC 1.4.3.4; in Cytosol
25. Tyramine + Oxygen => Water + L-Dopa; catalysed by Tyrosinase (TYR); EC 1.14.18.1; in Melanosome Membrane
26. Oxygen + 2 L-Dopa => 2 Dopaquinone + 2 Water; catalysed by Tyrosinase (TYR); EC 1.14.18.1; in Cytosol
27. Dopaquinone => Leucodopachrome
28. Leucodopachrome => L-Dopachrome; in Cytosol
29. L-Dopachrome => 5,6-Dihydroxyindole-2-carboxylic acid; catalysed by L-dopachrome tautomerase (DCT); EC 5.3.3.12; in Cytosol
30. Oxygen + 2 5,6-Dihydroxyindole-2-carboxylic acid => Melanin + Water; catalysed by Tyrosinase (TYR); EC 1.14.18.1; in Cytosol
31. Oxygen + L-Dopachrome => 5,6-Dihydroxyindole + Water; catalysed by Tyrosinase (TYR); EC 1.14.18.1; in Cytosol
32. Oxygen + 5,6-Dihydroxyindole => Indole-5,6-quinone + Water; catalysed by Tyrosinase (TYR); EC 1.14.18.1; in Cytosol
33. Indole-5,6-quinone => Melanin; in Cytosol
34. Oxygen + L-Dopa + Tetrahydrobiopterin => 4a-Hydroxytetrahydrobiopterin + Dopamine; catalysed by Aromatic-L-amino-acid decarboxylase (DDC); EC 4.1.1.28; in Cytosol
35. Oxoglutaric acid + L-Tyrosine <=> 4-Hydroxyphenylpyruvic acid + L-Glutamic acid; in Cytosol
36. 4-Hydroxyphenylpyruvic acid => 2-Hydroxy-3-(4-hydroxyphenyl)propenoic acid; catalysed by Macrophage migration inhibitory factor (MIF); in Cytosol
37. 4-Hydroxyphenylpyruvic acid + Oxygen => Carbon dioxide + Homogentisic acid; in Cytosol
38. Oxygen + Homogentisic acid => Maleylacetoacetic acid; catalysed by Homogentisate 1,2-dioxygenase (HGD); EC 1.13.11.5; in Cytosol
39. Maleylacetoacetic acid => 4-Fumarylacetoacetic acid; catalysed by Maleylacetoacetate isomerase (GSTZ1); in Cytosol
40. 4-Fumarylacetoacetic acid + Water => Acetoacetic acid + Fumaric acid; catalysed by Fumarylacetoacetase (FAH); EC 3.7.1.2; in Cytosol
41. L-Aspartic acid + Oxoglutaric acid => Oxalacetic acid + L-Glutamic acid; catalysed by Aspartate aminotransferase, cytoplasmic (GOT1); in Cytosol

## Linked pathways
Thyroid Hormone Synthesis (SMP0000716) via L-Tyrosine; Phenylalanine and Tyrosine Metabolism (SMP0000008) via L-Tyrosine

## Proteins
Amiloride-sensitive amine oxidase [copper-containing] (AOC1, P19801); Phenylethanolamine N-methyltransferase (PNMT, P11086); Amine oxidase [flavin-containing] A (MAOA, P21397); Homogentisate 1,2-dioxygenase (HGD, Q93099); Maleylacetoacetate isomerase (GSTZ1, O43708); 3-hydroxyanthranilate 3,4-dioxygenase (HAAO, P46952); Tyrosinase (TYR, P14679); Macrophage migration inhibitory factor (MIF, P14174); Catechol O-methyltransferase (COMT, P21964); Aspartate aminotransferase, cytoplasmic (GOT1, P17174); Aromatic-L-amino-acid decarboxylase (DDC, P20711); Aldehyde dehydrogenase, dimeric NADP-preferring (ALDH3A1, P30838); Dopamine beta-hydroxylase (DBH, P09172); Fumarylacetoacetase (FAH, P16930); L-dopachrome tautomerase (DCT, P40126); Alcohol dehydrogenase 1A (ADH1A, P07327)

## Metabolites
2-Hydroxy-3-(4-hydroxyphenyl)propenoic acid; 3,4-Dihydroxybenzeneacetic acid; 3,4-Dihydroxymandelaldehyde; 3,4-Dihydroxymandelic acid; 3,4-Dihydroxyphenylacetaldehyde; 3,4-Dihydroxyphenylglycol; 3-Methoxy-4-hydroxyphenylglycolaldehyde; 3-Methoxytyramine; 4-Fumarylacetoacetic acid; 4-Hydroxyphenylpyruvic acid; 4a-Hydroxytetrahydrobiopterin; 5,6-Dihydroxyindole; 5,6-Dihydroxyindole-2-carboxylic acid; Acetoacetic acid; Ammonia; Ascorbic acid; Carbon dioxide; Dehydroascorbic acid; Dopamine; Dopaquinone; Epinephrine; Fumaric acid; Guaiacol; Homogentisic acid; Homovanillic acid; Homovanillin; Hydrogen Ion; Hydrogen peroxide; Indole-5,6-quinone; L-Aspartic acid; L-Dopa; L-Dopachrome; L-Glutamic acid; L-Tyrosine; Leucodopachrome; Maleylacetoacetic acid; Melanin; Metanephrine; Methylamine; NAD; NADH; NADP; NADPH; Norepinephrine; Normetanephrine; Oxalacetic acid; Oxoglutaric acid; Oxygen; Pyrocatechol; S-Adenosylhomocysteine; S-Adenosylmethionine; Tetrahydrobiopterin; Tyramine; Vanillylmandelic acid; Vanylglycol; Water; p-Hydroxyphenylacetic acid

## References
PMID 7249373, PMID 8028615, PMID 8473520, PMID 20301688, PMID 25635379, PMID 6577005, PMID 21633705, PMID 7678807, PMID 4387001, PMID 16734418, PMID 10652282, PMID 23157446, PMID 22745813, PMID 1973834, PMID 7908801, PMID 7999802, PMID 1974457